HERC1 (hect (homologous to the E6-AP (UBE3A) carboxyl terminus) domain and RCC1 (CHC1)-like domain (RLD) 1)
Signalling relations curated in SPIKE. Organism: Homo sapiens.

Upstream: ATM regulates (effect not stated) HERC1 by phosphorylation [Matsuoka 2007, PMID 17525332]
Interacts with: DFFA (IP) [PMID 17353931]